Pathway figure: Genomic reconstruction for strain Z6 based on the predicted ORFs from its genome
Paper: Orenia metallireducens sp. nov. Strain Z6, a Novel Metal-Reducing Member of the Phylum Firmicutes from the Deep Subsurface. Yiran Dong, et al. Appl Environ Microbiol. 2016 Nov 1;82(21):6440-6453. PMC5066361, F7

Caption: Genomic reconstruction for strain Z6 based on the predicted ORFs from its genome. The solid lines indicate the metabolic functions with identified ORFs, while the dashed lines mean those without ORFs annotated in the genome of strain Z6. APS, adenosine 5′-phosphosulfate; d-fructose-6P, d-fructose 6-phosphate; acetyl-CoA, acetyl-coenzyme A; GADP, d-glyceraldehyde-3-phosphate; MECHO, acetaldehyde; EOH, ethanol; PPP, pentose phosphate pathway.
